Organism: Arabidopsis thaliana
Source: PlantGSEA

Genes (210):
4CL8, AAP1, ACHT4, ACR4, ADF5, ADS1, ADT5, AO, AOAT2, ARR7, AS1, ASA2, ASG5, ASPG1, AT1G04570, AT1G05170, AT1G09750, AT1G10090, AT1G14580, AT1G16850, AT1G21790, AT1G30820, AT1G33230, AT1G48100, AT1G50660,
AT1G51090, AT1G51400, AT1G52190, AT1G52660, AT1G55690, AT1G56045, AT1G64500, AT1G64890, AT1G65490, AT1G66820, AT1G68500, AT1G76570, AT1G78070, AT1G80280, AT2G16990, AT2G23120, AT2G24560, AT2G26690, AT2G27830, AT2G34620, AT2G35490, AT2G38870, AT2G40460, AT2G42750, AT2G43620,
AT2G43630, AT2G45820, AT3G01210, AT3G03770, AT3G07310, AT3G09540, AT3G13350, AT3G17130, AT3G28220, AT3G28270, AT3G45260, AT3G47380, AT3G50270, AT3G51290, AT3G52470, AT3G54400, AT3G54500, AT3G55760, AT3G56080, AT3G57020, AT4G04340, AT4G10910, AT4G12000, AT4G12490, AT4G15450,
AT4G16490, AT4G16500, AT4G20970, AT4G21215, AT4G22520, AT4G23500, AT4G26540, AT4G28440, AT4G30650, AT4G30830, AT4G31140, AT4G32190, AT4G32420, AT4G36640, AT4G38660, AT5G07030, AT5G10410, AT5G11420, AT5G15050, AT5G16250, AT5G17460, AT5G18600, AT5G19875, AT5G24570, AT5G27560,
AT5G27930, AT5G28150, AT5G37980, AT5G39570, AT5G42825, AT5G43020, AT5G44530, AT5G48490, AT5G53900, AT5G55450, AT5G57887, AT5G59080, AT5G59480, AT5G62210, AT5G62350, BBX14, BTI1, CaS, CBF4, CDEF1, CHX20, COL1, COL3, COR15A, COR15B,
COR314-TM2, COR413-PM1, COR47, CRK21, CYP702A3, CYS1, DEAR3, DOF1, EMB3143, ER, ERD10, ERD4, EXL2, EXLA2, EXO, EXPB1, FIB, FMO GS-OX4, FRO3, G3Pp4, G6PD1, GAD2, GLK2, GolS3, GPX1,
GSTU5, GUN4, HTA13, HVA22A, HVA22D, iqd32, KAT1, KIN1, KIN2, LCR69, LEA3, LHB1B1, LHCB4.2, LIP1, LTI30, LTI78, MAP65-8, MGD1, MOR1, MYB32, NdhS, NHL12, NPC2, NRT1.7, OEP16-1,
OEP6, ORG1, P5CS1, P5CS2, PAP3, PAP8, PES2, PIP2;5, PIP2E, PIRL1, PME5, PPa2, PPT2, PSBQ-2, RAB18, RD20, RLP32, RLP33, RPL, SAT32, SERAT1;1, SHA1, SLP2, SQP1, SQS2,
STH, SWEET10, SWEET13, TCP4, TMT2, TRANS11, UGT72B3, UNE15, WSD1, ZFP4

Gene list: NELSON_35S-CBF4_UP
Up-regulated genes -35S::CBF4 (TableS3 PubmedID:17923671)
Collection: Literature
